Defective SLC26A2 causes chondrodysplasias

Organism: Homo sapiens
Source: Reactome R-HSA-3560792

The SLC26A1 and 2 genes encode sulfate transporter proteins that facilitate sulfate uptake into cells, critical in cartilage for sulfation of proteoglycans and extracellular matrix organization. Defects in SLC26A2 result in impaired SO4(2-) transport leading to insufficient sulfation of cartilage proteoglycans. Defective SLC26A2 is implicated in the pathogenesis of a spectrum of autosomal recessive human chondrodysplasias. Severity of symptoms range from mild (diastrophic dysplasia; MIM:222600), intermediate (atelosteogenesis type II; MIM256050) to severe (achondrogenesis type 1B; MIM:600972) (Superti-Furga et al. 1996, Dwyer et al. 2010, Dawson & Markovich 2005).
References, PMID: 15720248, 21077202, 8723100

Parent pathway: SLC transporter disorders; Diseases associated with glycosaminoglycan metabolism

Steps:

Reaction 1: Defective SLC26A2 does not cotransport extracellular SO4(2-), H+ to cytosol
Failed reaction: it does not take place, and no products form. Normal inputs: SO4(2-) + 2 H+
Compartment: extracellular region
Defective catalyst: SLC26A2 mutants [plasma membrane], lacking its normal sulfate transmembrane transporter activity
The SLC26A1 and 2 genes encode proteins that facilitate sulfate uptake into cells, though to be facilitated by cotransport with protons. SLC26A2 is ubiquitously expressed and encodes a sulfate transporter (Diastrophic dysplasia protein, DTD, DTDST) (Hastbacka et al. 1994). This transporter provides sulfate for proteoglycan sulfation which is needed for cartilage development. Defects in SLC26A2 result in impaired SO4(2-) transport leading to insufficient sulfation of cartilage proteoglycans. The severest form of achondrodysplasia, achondrogenesis type 1B (ACG-1B; MIM:600972), is caused by SLC26A2 mutations such as G255E, A585Vfs*6, L483P, R178X and N425D (Hastbacka et al. 1994, Karniski 2001, Superti-Furga et al. 1996).
Where:
  SO4(2-) = sulfate
  SLC26A2 mutants = any of SLC26A2 N425D, SLC26A2 R178*, SLC26A2 G255E, SLC26A2 L483P
References, PMID: 11448940, 8528239, 7923357

Genes (1): SLC26A2